Schematic representation depicting the mode of action of angiogenin in maintaining latency
Kaposi's Sarcoma-Associated Herpesvirus-Induced Angiogenin Plays Roles in Latency via the Phospholipase Cγ Pathway: Blocking Angiogenin Inhibits Latent Gene Expression and Induces the Lytic Cycle  . Sathish Sadagopan, et al. J Virol. 2011 Mar;85(6):2666-2685. PMC3067939, FIG. 10

Schematic representation depicting the mode of action of angiogenin in maintaining latency. The results presented in the present studies demonstrate the following: KSHV-upregulated angiogenin is expressed both during de novo KSHV infection and in latently infected cells. Angiogenin induces PLC-γ phosphorylation, which in turn is required for nuclear translocation of angiogenin. PLC-γ phosphorylation also results in AKT phosphorylation, which is required for cell survival, and ERK phosphorylation, which is necessary for latent gene expression and for the establishment of latency. Neomycin treatment blocked nuclear translocation of angiogenin and inhibited PLC-γ and AKT phosphorylation, leading to cell death, reduction in latent gene expression, and an increase in lytic gene expression. U73122, a conventional PLC-γ inhibitor, reduced cell survival, blocked latent gene expression, and induced lytic gene expression. Angiogenin silencing also reduced cell survival, blocked latent gene expression, and increased lytic gene expression. Collectively, these studies show that KSHV-induced angiogenin plays roles in the maintenance of latency via the PLC-γ pathway.

Candidate Homo sapiens genes, from OCR of the figure and alias matching: PLCB4, PLCB2, PLCG2, PLCB1, PLCB3, PLCD4, PLCE1, PLCD3, PLCZ1, PLCD1, PLCG1, AKT1, AKT2, AKT3, MAPK3, MAPK1
